MNXR196471: mannosyl-glycoprotein endo-beta-N-acetylglucosaminidase

Reaction: N(4)-(N-acetyl-beta-D-glucosyl)-L-asparagine residue (MNXM11189) + (mannosyl)n-(1->4)-N-acetyl-D-glucosamine (MNXM1563058) = a high-mannose N-linked glycoprotein (MNXM1562911) + H2O (WATER)
Mass and charge balanced.
Compounds:
- N(4)-(N-acetyl-beta-D-glucosyl)-L-asparagine residue (MNXM11189; chebi:132248), C12H19N3O7*2, charge 0, SMILES [*]N[C@@H](CC(=O)N[C@@H]1O[C@H](CO)[C@@H](O)[C@H](O)[C@H]1NC(C)=O)C([*])=O
- (mannosyl)n-(1->4)-N-acetyl-D-glucosamine (MNXM1563058; metacycM:Polymannose-GlcNAc), C14H23NO11*2, charge 0, SMILES [*]OC[C@H]1O[C@@H](O[C@H]2[C@H](O)[C@@H](NC(C)=O)C(O)O[C@@H]2CO)[C@@H](O)[C@@H](O[*])[C@@H]1O
- a high-mannose N-linked glycoprotein (MNXM1562911; metacycM:High-Mannose-N-Glycans), C26H40N4O17*4, charge 0, SMILES [*]N[C@@H](CC(=O)N[C@@H]1O[C@H](CO)[C@@H](O[C@@H]2O[C@H](CO)[C@@H](O[C@@H]3O[C@H](CO[*])[C@@H](O)[C@H](O[*])[C@@H]3O)[C@H](O)[C@H]2NC(C)=O)[C@H](O)[C@H]1NC(C)=O)C([*])=O
- H2O (WATER; mnx:WATER), H2O, charge 0, SMILES [H]O[H]
EC numbers: 3.2.1.96 (mannosyl-glycoprotein endo-beta-N-acetylglucosaminidase)

The same reaction in each source database:
- MetaCyc 3.2.1.96-RXN: a high-mannose N-linked glycoprotein + H2O => a [protein]-N4-(N-acetyl-beta-D-glucosaminyl)-L-asparagine + (mannosyl)n-(1->4)-N-acetyl-D-glucosamine
